Integration of non-SMAD and SMAD signaling in TGFB1-induced plasminogen activator inhibitor type-1 gene expression in vascular smooth muscle cells
Integration of non-SMAD and SMAD signaling in TGF-β1-induced plasminogen activator inhibitor type-1 gene expression in vascular smooth muscle cells. Rohan Samarakoon, et al. Thromb Haemost. ;100(6):976-983. PMC2963177, F2

Current data indicates thatTGF-β1 activates two distinct signaling pathways that initiate transcription of PAI-1. Rho/ROCK are required for maintenance of SMAD phosphorylation as well as ERK activation (through yet to be defined mechanisms) while the pp60c-src-activated EGFR (at theY845 site) signals to MEK-ERK initiating likely ERK/USF interactions resulting in USF phosphorylation and a subtype (USF-1→USF-2) switch at the PAI-1 PE1/PE2 E box sites. Collectively, these two promoter-level events stimulate high levels of PAI-1 in response to TGF-βR occupancy. The actual mechanism underlying EGFR activation in response toTGF-β1 is unknown but may involve direct recruitment of src kinases to the EGFR or the processing and release of a membrane-anchored EGFR ligand (e.g. HB-EGF). Similarly, events associated with TGF-β1 stimulation of the RhoA/ROCK pathway are presently unclear. Rho/Rock may regulate the activity and/or function of the SMAD phosphatase PPM1A impacting, thereby, the duration of SMAD-dependent transcription of target genes such as PAI-1.

Text mining of the figure suggests these Homo sapiens genes: EGFR, SMAD3, SMAD4, SMAD2, RHOA, PPM1A
